Reaction: a primary alcohol (MNXM1107912) + a halide anion (MNXM727915) = 1-haloalkane (MNXM728271) + H2O (WATER)
Not balanced or not checked.

The same reaction in each source database:
- MetaCyc: H2O + a 1-haloalkane => a primary alcohol + a halide anion + H+

Names: haloalkane dehalogenase
EC numbers: 3.8.1.5 (haloalkane dehalogenase)
Source identifiers: MetaCyc HALOALKANE-DEHALOGENASE-RXN
MetaNetX MNXR151432
